Organisms with evidence: Vibrio anguillarum serovar O2, Vibrio cholerae, Acinetobacter baumannii, Vibrio anguillarum serovar O1, Trichormus variabilis, Escherichia coli IHE3034, Bacillus cereus, Streptomyces sp. K01-0509
Source: MetaCyc
The source copy stores no step order; order and directions below are inferred from shared metabolites.

Steps:
1. L-arginine + ATP + H+ => (L-arginyl)adenylate + diphosphate
   enzyme: VabF non-ribosomal peptide synthase [Vibrio anguillarum serovar O2], encoded by vabF (Q0E7C4)
2. (L-arginyl)adenylate + a holo-[L-arginyl-carrier protein] => an L-arginyl-[L-arginyl-carrier protein] + AMP + H+
   enzyme: VabF non-ribosomal peptide synthase [Vibrio anguillarum serovar O2], encoded by vabF (Q0E7C4)
   follows step 8
3. ATP + 2,3-dihydroxybenzoate + H+ => (2,3-dihydroxybenzoyl)adenylate + diphosphate (EC 2.7.7.58)
   enzyme: (2,3-dihydroxybenzoyl)adenylate synthase [Vibrio cholerae], encoded by vibE (VC_0772)
4. (2,3-dihydroxybenzoyl)adenylate + an aryl-carrier protein => a 2,3-dihydroxybenzoyl-[aryl-carrier protein] + AMP + H+
   enzyme: 2,3-dihydroxybenzoate-[aryl-carrier protein] ligase [Acinetobacter baumannii], encoded by basE (A0A0D5YGP3)
   enzyme: 2,3-dihydroxybenzoate-[aryl-carrier protein] ligase [Vibrio anguillarum serovar O1], encoded by angE (Q6W4P8)
   enzyme: 2,3-dihydroxybenzoate-[aryl-carrier protein] ligase [Vibrio anguillarum serovar O2], encoded by vabE (Q5DK17)
   follows step 5
5. a 2,3-dihydroxybenzoyl-[aryl-carrier protein] + an L-arginyl-[L-arginyl-carrier protein] => a 2,3-dihydroxybenzoyl-L-arginyl-[L-arginyl-carrier protein] + an aryl-carrier protein + H+ (EC 2.3.1.-)
   enzyme: 2,3-dihydroxybenzoyl-[aryl-carrier protein]:L-arginyl-[L-arginyl-carrier protein] 2,3-dihydroxybenzoyltransferase [Vibrio anguillarum serovar O2], encoded by vabF (Q0E7C4)
   follows step 2
6. L-serine + ATP + H+ => (L-seryl)adenylate + diphosphate
   enzyme: serine adenylyltransferase, gene not recorded (protein mycosporine glycine seryltransferase)
   enzyme: serine adenylyltransferase [Trichormus variabilis], encoded by Ava_3855
7. a holo-[L-seryl-carrier protein] + (L-seryl)adenylate => an L-seryl-[L-seryl-carrier protein] + AMP + H+
   enzyme: VabF non-ribosomal peptide synthase [Vibrio anguillarum serovar O2], encoded by vabF (Q0E7C4)
   enzyme: VabF non-ribosomal peptide synthase [Escherichia coli IHE3034], encoded by clbH (Q0P7J8)
   enzyme: VabF non-ribosomal peptide synthase [Bacillus cereus], encoded by zmaJ (Q7BQ71)
   enzyme: VabF non-ribosomal peptide synthase [Streptomyces sp. K01-0509], encoded by gdnB (K4JII4)
   follows step 8
8. a 2,3-dihydroxybenzoyl-L-arginyl-[L-arginyl-carrier protein] + an L-seryl-[L-seryl-carrier protein] + H2O => vanchrobactin + a holo-[L-arginyl-carrier protein] + a holo-[L-seryl-carrier protein] + 2 H+ (EC 2.3.1.-)
   enzyme: vanchrobactin synthase [Vibrio anguillarum serovar O2], encoded by vabF (Q0E7C4)
   follows step 5

Genes (9): vabF, vibE, basE, angE, vabE, Ava_3855, clbH, zmaJ, gdnB

The pathway described above is: vanchrobactin biosynthesis

Identifier: PWY-7987
Pathway class: Siderophore and Metallophore Biosynthesis
Expected taxonomic range: Bacteria
